A KEGG ortholog group

Functional classification:
- KEGG Orthology (KO) > Brite Hierarchies > Protein families: signaling and cellular processes > Ion channels
- Ion channels > Chloride channels > Chloride channel, intracellular (CLIC)

The ortholog described above: chloride intracellular channel protein 6
KEGG ortholog K05026
Symbol: CLIC6

Genes in model organisms:
- Homo sapiens (human): CLIC6
- Mus musculus (house mouse): Clic6
- Rattus norvegicus (rat): Clic6

Cross-references:
- GO: 0005247
- TC: 1.A.12.1.4

References:
- Strippoli P et al. Segmental paralogy in the human genome: a large-scale triplication on 1p, 6p, and 21q. Mamm Genome 13:456-62 (2002) doi:10.1007/s00335-001-2157-0
